Organism: Mus musculus
Source: CORUM 5.0

Subunits:
Boc
Disp1
Shh

Complex: Boc-Disp1-Shh complex